Akr1b1 (MGI:MGI:1353494)
GO-CAM causal activity model. Organism: Mus musculus.

Annotated activities:
- Akr1b1 has aldose reductase (NADPH) activity [direct assay: PMID 7851421]
- Akr1b1 acts causally upstream of or within renal water homeostasis [mutant phenotype: PMID 16449351]
- Akr1b1 acts causally upstream of or within epithelial cell maturation (results in maturation of kidney collecting duct epithelial cell) [mutant phenotype: PMID 16449351]
- Akr1b1 acts causally upstream of or within negative regulation of apoptotic process [mutant phenotype: PMID 16449351]
- Akr1b1 acts causally upstream of or within regulation of urine volume [direct assay: PMID 16449351]
- Akr1b1 acts causally upstream of or within metanephric collecting duct development [mutant phenotype: PMID 16449351]